Source: MetaCyc pathway diagram

Processes:
1. CDP-4-dehydro-3,6-dideoxy-D-glucose + H+ + NADPH => CDP-α-D-paratose + NADP+
   catalysed by: RfbS
2. CDP-α-D-paratose => CDP-α-D-tyvelose
   catalysed by: RfbE

The pathway described above is: CDP-tyvelose biosynthesis

Identifier: PWY-5834
